Regulation of p38-alpha and p38-beta
Signed pathway graph from NCI-PID. Organism: Homo sapiens.

MAP2K6 activates or gives rise to (+) MAPK14; MAPK11
DUSP8 activates or gives rise to (+) p38alpha-beta
MAP2K3 activates or gives rise to (+) MAPK14
MAP2K4 activates or gives rise to (+) MAPK14
MAP3K12 activates or gives rise to (+) p38alpha-beta-active
RAC1/OSM/MEKK3/MKK3 activates or gives rise to (+) p38alpha-beta-active
RAL/GTP activates or gives rise to (+) p38alpha-beta
Src Family Kinases-active activates or gives rise to (+) p38alpha-beta
TRAF6/MEKK3 is a complex of interleukin-1 receptor activity, LPS, MAP3K3, TRAF6
TRAF6/MEKK3 activates or gives rise to (+) p38alpha-beta-active
epidermal growth factor receptor activity activates or gives rise to (+) p38alpha-beta
RAC1-CDC42/GTP/PAK family is a complex of interleukin-1 receptor activity, response to UV, RAC1-CDC42/GTP, PAK family
RAC1-CDC42/GTP/PAK family activates or gives rise to (+) p38alpha-beta-active
response to insulin stimulus activates or gives rise to (+) p38alpha-beta
RIP/MEKK3 is a complex of tumor necrosis factor receptor activity, MAP3K3, RIPK1
RIP/MEKK3 activates or gives rise to (+) MAPK14
p38 alpha/TAB1 is a complex of response to stress, PGK/cGMP, MAP3K7IP1, MAPK14
p38 alpha/TAB1 promotes (+) apoptosis (process)
PGK/cGMP/p38 alpha is a complex of PGK/cGMP, MAP3K7IP1, MAPK14
p38alpha-beta-active activates or gives rise to (+) p38alpha-beta
p38alpha-beta-active promotes (+) positive regulation of innate immune response (process)
p38alpha-beta/MKP7 is a complex of DUSP16, p38alpha-beta-active
p38alpha-beta/MKP1 is a complex of DUSP1, p38alpha-beta-active
p38alpha-beta/MKP5 is a complex of DUSP10, p38alpha-beta-active
p38alpha-beta activates or gives rise to (+) p38alpha-beta-active

Genes (16): DUSP1, DUSP10, DUSP16, DUSP8, MAP2K3, MAP2K4, MAP2K6, MAP3K12, MAP3K3, MAPK11, MAPK14, OSM, RAC1, RIPK1, TAB1, TRAF6